MNXR184869: reaction in the MetaNetX namespace

Reaction: Reduced flavin (MNXM728242) + (-)-tabersonine (MNXM728250) + O2 (MNXM735438) = Flavin (MNXM729101) + (3R)-1,2-didehydro-3-hydroxy-2,3-dihydrotabersonine (MNXM745516) + H2O (WATER)
Not balanced or not checked.
Compounds:
- Reduced flavin (MNXM728242; seedM:cpd21035), C12H11N4O2*, charge 0, SMILES [*]N1C2=CC(C)=C(C)C=C2NC2C(=O)NC(=O)N=C21
- (-)-tabersonine (MNXM728250; chebi:57893), C21H25N2O2, charge 1, SMILES CC[C@]12C=CC[NH+]3CC[C@@]4(C5=CC=CC=C5NC4=C(C(=O)OC)C1)[C@@H]32
- O2 (MNXM735438; chebi:15379), O2, charge 0, SMILES O=O
- Flavin (MNXM729101; seedM:cpd11630), C12H9N4O2*, charge 0, SMILES [*]N1C2=CC(C)=C(C)C=C2N=C2C(=O)NC(=O)N=C21
- (3R)-1,2-didehydro-3-hydroxy-2,3-dihydrotabersonine (MNXM745516; chebi:138462), C21H25N2O3, charge 1, SMILES CC[C@]12C=CC[NH+]3CC[C@]4(C(=NC5=C4C=CC=C5)[C@@](O)(C(=O)OC)C1)[C@@H]32
- H2O (WATER; mnx:WATER), H2O, charge 0, SMILES [H]O[H]

The same reaction in each source database:
- ModelSEED rxn42925: O2 + Tabersonine + Reduced flavin = H2O + H+ + Flavin + (3R)-3-hydroxy-1,2-didehydro-2,3-dihydrotabersonine
